benzo(g)chrysene
Mus musculus, Comparative Toxicogenomics Database, MeSH C100422

Interactions in context:
- CYP1A1 protein results in increased activity of benzo(g)chrysene (PMID 15606143)
